Curated chemical-gene interactions, Comparative Toxicogenomics Database
Organism: Rattus norvegicus

Interactions in context:
- the compound inhibits the reaction [estradiol 3-benzoate results in increased expression of ESR1 protein] (PMID 32967526)
- the compound inhibits the reaction [estradiol 3-benzoate results in increased expression of IL1B protein] (PMID 32967526)

Effects on cell and tissue processes:
- the compound inhibits the reaction [estradiol 3-benzoate results in increased cell population proliferation], in Uterus, Fibroblasts (PMID 32967526)
- the compound inhibits the reaction [estradiol 3-benzoate results in increased collagen fibril organization], in Uterus (PMID 32967526)
- the compound inhibits the reaction [estradiol 3-benzoate results in decreased glutathione peroxidase activity], in Uterus (PMID 32967526)
- the compound inhibits the reaction [estradiol 3-benzoate results in increased leukocyte migration involved in inflammatory response], in Uterus (PMID 32967526)
- the compound inhibits the reaction [[estradiol 3-benzoate results in increased lipid oxidation] which results in increased abundance of Malondialdehyde], in Uterus (PMID 32967526)
- the compound inhibits the reaction [estradiol 3-benzoate results in decreased superoxide dismutase activity], in Uterus (PMID 32967526)

Compound: methyl palmitate (MeSH C019012)
